Organism: Homo sapiens
Source: UniProt family, family

Members (4):
1. PIAS1, PIAS2, PIAS3, PIAS4

Category: PIAS